Organism: Halorubrum lacusprofundi (strain ATCC 49239 / DSM 5036 / JCM 8891 / ACAM 34)

Sub-pathway: L-histidine from 5-phospho-alpha-D-ribose 1-diphosphate
Step 1 of 9: ATP phosphoribosyltransferase, gene hisG (Hlac_2637), UniProt B9LU14, EC 2.4.2.17
  1-(5-phospho-beta-D-ribosyl)-ATP + diphosphate = 5-phospho-alpha-D-ribose 1-diphosphate + ATP [RHEA:18473]
  Cofactors: Mg(2+)
  Regulation: Feedback inhibited by histidine.
  Location: Cytoplasm
  Function: Catalyzes the condensation of ATP and 5-phosphoribose 1-diphosphate to form N'-(5'-phosphoribosyl)-ATP (PR-ATP). Has a crucial role in the pathway because the rate of histidine biosynthesis seems to be controlled primarily by regulation of HisG enzymatic activity.
  Evidence for the pathway: by sequence model
Step 7 of 9: Histidinol-phosphate aminotransferase, gene hisC (Hlac_1344), UniProt B9LNJ8, EC 2.6.1.9
  L-histidinol phosphate + 2-oxoglutarate = 3-(imidazol-4-yl)-2-oxopropyl phosphate + L-glutamate [RHEA:23744]
  Cofactors: pyridoxal 5'-phosphate
  Evidence for the pathway: by sequence model

Pathway: L-histidine biosynthesis (amino-acid biosynthesis) in Halorubrum lacusprofundi (strain ATCC 49239 / DSM 5036 / JCM 8891 / ACAM 34).
